One subsystem of OptFlux repository model iLB1027, a genome-scale metabolic model of an organism that the file does not name: 3 reactions and 3 genes.
The model file names no subsystems; reactions are grouped by the subsystem or pathway that their identifiers have in BiGG, VMH, KEGG or MetaCyc, so a group may be only a fragment of its pathway.

reaction | equation | compartment | EC | gene rule | PMID
aspartate---prephenate aminotransferase | Prephenate + L-Aspartate ⇌ Oxaloacetate + L-Arogenate | chloroplast | - | G_304116 | -
arogenate dehydrogenase | L-Arogenate + NADP+ → L-Tyrosine + CO2 + NADPH | chloroplast | - | G_309492 | -
phenylalanine hydroxylase | Oxygen + Tetrahydrobiopterin + L-Phenylalanine → 4a-Hydroxytetrahydrobiopterin + L-Tyrosine | cytoplasm | - | G_300139 | -

Subsystem: Amino acid metabolism: Phenylalanine, Tyrosine, Tryptophan biosynthesis